YNCD0028W (SGD:S000006723)
Organism: Saccharomyces cerevisiae S288C
Type: Gene Ontology causal activity model

Annotated activities:
- YNCD0028W acts in translational elongation [curator inference: PMID 9023104]
- YNCD0028W has triplet codon-amino acid adaptor activity [match to sequence model: PMID 9023104]
Other statements:
- YNCD0028W (located in cytosol) [curator inference: PMID 9023104]